Isovaltrate
KEGG compound C16809

Properties:
* Formula: C22H30O8
* Exact mass: 422.1941
* Mol weight: 422.47

Cross-references:
* CAS: 31078-10-1
* PubChem: 96023333
* ChEBI: 80745
* KNApSAcK: C00010581
* J-GLOBAL: J18.892A
